Relations of Homo sapiens MBD3L3 in Comparative Toxicogenomics Database, through Pathway Commons

MBD3L3 is affected by aflatoxin B1 [PMID 27153756]; cadmium atom [PMID 35301059]; valproic acid [PMID 29154799].